Nucleotide in Faecalibacterium prausnitzii
Subsystem of OptFlux repository model iFap484, a genome-scale metabolic model of Faecalibacterium prausnitzii. It holds 79 reactions and 54 genes.

reaction | equation | compartment | EC | gene rule | PMID
aspartate carbamoyltransferase | L-Aspartate_C4H7NO4 + Carbamoyl phosphate_CH4NO5P → H+ + Phosphate_H3O4P + N-Carbamoyl-L-aspartate_C5H8N2O5 | cytosol | 2.1.3.2 | FAEPRAA2165_02459 | -
dihydroorotase | H2O_H2O + (S)-Dihydroorotate_C5H6N2O4 ⇌ H+ + N-Carbamoyl-L-aspartate_C5H8N2O5 | cytosol | 3.5.2.3 | FAEPRAA2165_00334 | -
purine-nucleoside phosphorylase (Adenosine) | Phosphate_H3O4P + Adenosine_C10H13N5O4 ⇌ alpha-D-Ribose 1-phosphate_C5H11O8P + Adenine_C5H5N5 | cytosol | 2.4.2.1 | FAEPRAA2165_00956 | -
purine-nucleoside phosphorylase (Guanosine) | Phosphate_H3O4P + Guanosine_C10H13N5O5 ⇌ alpha-D-Ribose 1-phosphate_C5H11O8P + Guanine_C5H5N5O | cytosol | 2.4.2.1 | FAEPRAA2165_00956 | -
purine-nucleoside phosphorylase (Inosine) | Phosphate_H3O4P + Inosine_C10H12N4O5 ⇌ alpha-D-Ribose 1-phosphate_C5H11O8P + Hypoxanthine_C5H4N4O | cytosol | 2.4.2.1 | FAEPRAA2165_00956 | -
purine-nucleoside phosphorylase (Xanthosine) | Phosphate_H3O4P + Xanthosine_C10H12N4O6 ⇌ alpha-D-Ribose 1-phosphate_C5H11O8P + Xanthine_C5H4N4O2 | cytosol | 2.4.2.1 | FAEPRAA2165_00956 | -
uridine:phosphate alpha-D-ribosyltransferase | alpha-D-Ribose 1-phosphate_C5H11O8P + Uracil_C4H4N2O2 ⇌ Phosphate_H3O4P + Uridine_C9H12N2O6 | cytosol | - | FAEPRAA2165_00946 | -
uridine kinase (GTP:Uridine) | GTP_C10H16N5O14P3 + Uridine_C9H12N2O6 → H+ + UMP_C9H13N2O9P + GDP_C10H15N5O11P2 | cytosol | 2.7.1.48 | FAEPRAA2165_01964 and FAEPRAA2165_02508 | -
UMP kinase | ATP_C10H16N5O13P3 + UMP_C9H13N2O9P ⇌ ADP_C10H15N5O10P2 + UDP_C9H14N2O12P2 | cytosol | 2.7.4.14 | FAEPRAA2165_00026 and FAEPRAA2165_00350 and FAEPRAA2165_02172 | -
cytidylate kinase (CMP) | ATP_C10H16N5O13P3 + CMP_C9H14N3O8P ⇌ ADP_C10H15N5O10P2 + CDP_C9H15N3O11P2 | cytosol | 2.7.4.14 | FAEPRAA2165_00026 and FAEPRAA2165_00350 | -
cytidylate kinase (dCMP) | ATP_C10H16N5O13P3 + dCMP_C9H14N3O7P ⇌ ADP_C10H15N5O10P2 + dCDP_C9H15N3O10P2 | cytosol | 2.7.4.14 | FAEPRAA2165_00026 and FAEPRAA2165_00350 | -
phosphoribosylglycinamide synthase | ATP_C10H16N5O13P3 + Glycine_C2H5NO2 + 5-Phospho-beta-D-ribosylamine_C5H12NO7P ⇌ ADP_C10H15N5O10P2 + H+ + Phosphate_H3O4P + N1-(5-Phospho-D-ribosyl)glycinamide_C7H15N2O8P | cytosol | 6.3.4.13 | FAEPRAA2165_01362 | -
phosphoribosylglycinamide formyltransferase | 10-Formyltetrahydrofolate_C20H23N7O7 + N1-(5-Phospho-D-ribosyl)glycinamide_C7H15N2O8P ⇌ H+ + 5,6,7,8-Tetrahydrofolate_C19H23N7O6 + N2-Formyl-N1-(5-phospho-D-ribosyl)glycinamide_C8H15N2O9P | cytosol | 2.1.2.2 | FAEPRAA2165_01359 | -
phosphoribosylaminoimidazolecarboxamide formyltransferase | 5-Amino-1-(5-Phospho-D-ribosyl)imidazole-4-carboxamide_C9H15N4O8P + 10-Formyltetrahydrofolate_C20H23N7O7 ⇌ 5,6,7,8-Tetrahydrofolate_C19H23N7O6 + 5-Formamido-1-(5-phospho-D-ribosyl)imidazole-4-carboxamide_C10H15N4O9P | cytosol | 2.1.2.3 | FAEPRAA2165_01361 | -
IMP cyclohydrolase | H2O_H2O + IMP_C10H13N4O8P ⇌ 5-Formamido-1-(5-phospho-D-ribosyl)imidazole-4-carboxamide_C10H15N4O9P | cytosol | 3.5.4.10 | FAEPRAA2165_01361 | -
GAR transformylase-T | ATP_C10H16N5O13P3 + Formate_CH2O2 + N1-(5-Phospho-D-ribosyl)glycinamide_C7H15N2O8P → ADP_C10H15N5O10P2 + H+ + Phosphate_H3O4P + N2-Formyl-N1-(5-phospho-D-ribosyl)glycinamide_C8H15N2O9P | cytosol | 2.1.2, 2.1.2.- | FAEPRAA2165_01359 | -
phosphoribosylaminoimidazolesuccinocarboxamide synthase | ATP_C10H16N5O13P3 + L-Aspartate_C4H7NO4 + 5-amino-1-(5-phospho-D-ribosyl)imidazole-4-carboxylate_C9H14N3O9P ⇌ ADP_C10H15N5O10P2 + H+ + Phosphate_H3O4P + (S)-2-[5-Amino-1-(5-phospho-D-ribosyl)imidazole-4-carboxamido]succinate_C13H19N4O12P | cytosol | 6.3.2.6 | FAEPRAA2165_00424 | -
adenylosuccinate lyase | (S)-2-[5-Amino-1-(5-phospho-D-ribosyl)imidazole-4-carboxamido]succinate_C13H19N4O12P ⇌ Fumarate_C4H4O4 + 5-Amino-1-(5-Phospho-D-ribosyl)imidazole-4-carboxamide_C9H15N4O8P | cytosol | 4.3.2.2 | FAEPRAA2165_01365 | -
dihydroorotic acid (menaquinone-8) | Fumarate_C4H4O4 + (S)-Dihydroorotate_C5H6N2O4 → Succinate_C4H6O4 + Orotate_C5H4N2O4 | cytosol | 1.3.98.1 | FAEPRAA2165_00330 | -
orotate phosphoribosyltransferase | Diphosphate_H4O7P2 + Orotidine 5-phosphate_C10H13N2O11P ⇌ 5-Phospho-alpha-D-ribose 1-diphosphate_C5H13O14P3 + Orotate_C5H4N2O4 | cytosol | 2.4.2.10 | FAEPRAA2165_00329 and FAEPRAA2165_00478 | -
glutamine phosphoribosyldiphosphate amidotransferase | H2O_H2O + 5-Phospho-alpha-D-ribose 1-diphosphate_C5H13O14P3 + L-Glutamine_C5H10N2O3 → Diphosphate_H4O7P2 + L-Glutamate_C5H9NO4 + 5-Phospho-beta-D-ribosylamine_C5H12NO7P | cytosol | 2.4.2.14 | FAEPRAA2165_01357 | -
inorganic diphosphatase | H2O_H2O + Diphosphate_H4O7P2 → H+ + 2 Phosphate_H3O4P | cytosol | 3.6.1.1 | FAEPRAA2165_00295 | -
purine-nucleoside phosphorylase (Deoxyadenosine) | Phosphate_H3O4P + Deoxyadenosine_C10H13N5O3 ⇌ 2-Deoxy-D-ribose 1-phosphate_C5H11O7P + Adenine_C5H5N5 | cytosol | 2.4.2.1 | FAEPRAA2165_00956 | -
purine-nucleoside phosphorylase (Deoxyguanosine) | Phosphate_H3O4P + Deoxyguanosine_C10H13N5O4 ⇌ 2-Deoxy-D-ribose 1-phosphate_C5H11O7P + Guanine_C5H5N5O | cytosol | 2.4.2.1 | FAEPRAA2165_00956 | -
purine-nucleoside phosphorylase (Deoxyinosine) | Phosphate_H3O4P + Deoxyinosine_C10H12N4O4 ⇌ 2-Deoxy-D-ribose 1-phosphate_C5H11O7P + Hypoxanthine_C5H4N4O | cytosol | 2.4.2.1 | FAEPRAA2165_00956 | -
deoxyuridine phosphorylase | Phosphate_H3O4P + Deoxyuridine_C9H12N2O5 ⇌ 2-Deoxy-D-ribose 1-phosphate_C5H11O7P + Uracil_C4H4N2O2 | cytosol | 2.4.2.1 | FAEPRAA2165_00956 | -
thymidine:phosphate deoxy-alpha-D-ribosyltransferase | 2-Deoxy-D-ribose 1-phosphate_C5H11O7P + m801_C5H6N2O2 ⇌ Phosphate_H3O4P + Thymidine_C10H14N2O5 | cytosol | - | FAEPRAA2165_00946 | -
thymidine kinase (ATP:thymidine) | ATP_C10H16N5O13P3 + Thymidine_C10H14N2O5 → ADP_C10H15N5O10P2 + H+ + dTMP_C10H15N2O8P | cytosol | 2.7.1.21 | FAEPRAA2165_02863 | -
dTMP kinase | ATP_C10H16N5O13P3 + dTMP_C10H15N2O8P ⇌ ADP_C10H15N5O10P2 + dTDP_C10H16N2O11P2 | cytosol | 2.7.4.9 | FAEPRAA2165_03361 | -
deoxyguanylate kinase (dGMP:ATP) | ATP_C10H16N5O13P3 + dGMP_C10H14N5O7P ⇌ ADP_C10H15N5O10P2 + dGDP_C10H15N5O10P2 | cytosol | 2.7.4.8 | FAEPRAA2165_01545 | -
dGTP:pyruvate 2-O-phosphotransferase | Pyruvate_C3H4O3 + dGTP_C10H16N5O13P3 ⇌ H+ + Phosphoenolpyruvate_C3H5O6P + dGDP_C10H15N5O10P2 | cytosol | 2.7.1.40 | FAEPRAA2165_00967 | -
GTP:pyruvate 2-O-phosphotransferase | Pyruvate_C3H4O3 + GTP_C10H16N5O14P3 ⇌ H+ + Phosphoenolpyruvate_C3H5O6P + GDP_C10H15N5O11P2 | cytosol | 2.7.1.40 | FAEPRAA2165_00967 | -
guanylate kinase (GMP:ATP) | ATP_C10H16N5O13P3 + GMP_C10H14N5O8P ⇌ ADP_C10H15N5O10P2 + GDP_C10H15N5O11P2 | cytosol | 2.7.4.8 | FAEPRAA2165_01545 | -
adentylate kinase (GTP) | AMP_C10H14N5O7P + GTP_C10H16N5O14P3 ⇌ ADP_C10H15N5O10P2 + GDP_C10H15N5O11P2 | cytosol | 2.7.4.3 | FAEPRAA2165_02826 | -
adenylate kinase | ATP_C10H16N5O13P3 + AMP_C10H14N5O7P ⇌ 2 ADP_C10H15N5O10P2 | cytosol | 2.7.4.3 | FAEPRAA2165_02826 | -
deoxyadenylate kinase | ATP_C10H16N5O13P3 + dAMP_C10H14N5O6P ⇌ ADP_C10H15N5O10P2 + dADP_C10H15N5O9P2 | cytosol | 2.7.4.3 | FAEPRAA2165_02826 | -
dATP:pyruvate 2-O-phosphotransferase | Pyruvate_C3H4O3 + dATP_C10H16N5O12P3 ⇌ H+ + Phosphoenolpyruvate_C3H5O6P + dADP_C10H15N5O9P2 | cytosol | 2.7.1.40 | FAEPRAA2165_00967 | -
adentylate kinase (ITP) | AMP_C10H14N5O7P + ITP_C10H15N4O14P3 ⇌ ADP_C10H15N5O10P2 + IDP_C10H14N4O11P2 | cytosol | 2.7.4.3 | FAEPRAA2165_02826 | -
uridylate kinase (dUMP) | ATP_C10H16N5O13P3 + dUMP_C9H13N2O8P ⇌ ADP_C10H15N5O10P2 + dUDP_C9H14N2O11P2 | cytosol | 2.7.4.13, 2.7.4.4, 2.7.4.9 | FAEPRAA2165_02172 | -
deoxyuridine:orthophosphate 2-deoxy-D-ribosyltransferase | 2-Deoxy-D-ribose 1-phosphate_C5H11O7P + Uracil_C4H4N2O2 ⇌ Phosphate_H3O4P + Deoxyuridine_C9H12N2O5 | cytosol | - | FAEPRAA2165_00946 | -
deoxyuridine kinase (ATP:Deoxyuridine) | ATP_C10H16N5O13P3 + Deoxyuridine_C9H12N2O5 → ADP_C10H15N5O10P2 + H+ + dUMP_C9H13N2O8P | cytosol | 2.7.2.1 | FAEPRAA2165_02497 | -
5,10-methylenetetrahydrofolate,NADPH:dUMP C-methyltransferase | H+ + NADPH_C21H30N7O17P3 + 5,10-Methylenetetrahydrofolate_C20H23N7O6 + dUMP_C9H13N2O8P → NADP+_C21H28N7O17P3 + 5,6,7,8-Tetrahydrofolate_C19H23N7O6 + dTMP_C10H15N2O8P | cytosol | 2.1.1.148 | FAEPRAA2165_03362 | -
Deoxycytidylate deaminase | dCMP_C9H14N3O7P ⇌ Ammonium_H3N + dUMP_C9H13N2O8P | cytosol | 3.5.4.12 | FAEPRAA2165_00364 | -
uracil phosphoribosyltransferase | 5-Phospho-alpha-D-ribose 1-diphosphate_C5H13O14P3 + Uracil_C4H4N2O2 → Diphosphate_H4O7P2 + UMP_C9H13N2O9P | cytosol | 2.4.2.9 | FAEPRAA2165_01116 | -
hypoxanthine phosphoribosyltransferase (Hypoxanthine) | 5-Phospho-alpha-D-ribose 1-diphosphate_C5H13O14P3 + Hypoxanthine_C5H4N4O → Diphosphate_H4O7P2 + IMP_C10H13N4O8P | cytosol | 2.4.2.8 | FAEPRAA2165_01241 | -
IMP dehydrogenase | H2O_H2O + NAD+_C21H27N7O14P2 + IMP_C10H13N4O8P → H+ + NADH_C21H29N7O14P2 + Xanthosine 5-phosphate_C10H13N4O9P | cytosol | 1.1.1.205 | FAEPRAA2165_01634 | -
GMP synthase | ATP_C10H16N5O13P3 + H2O_H2O + L-Glutamine_C5H10N2O3 + Xanthosine 5-phosphate_C10H13N4O9P → 2 H+ + Diphosphate_H4O7P2 + AMP_C10H14N5O7P + L-Glutamate_C5H9NO4 + GMP_C10H14N5O8P | cytosol | 6.3.5.2 | FAEPRAA2165_00785 | -
adenylsuccinate lyase | N6-(1,2-Dicarboxyethyl)-AMP_C14H18N5O11P ⇌ Fumarate_C4H4O4 + AMP_C10H14N5O7P | cytosol | 4.3.2.2 | FAEPRAA2165_01365 | -
adenylosuccinate synthase | L-Aspartate_C4H7NO4 + IMP_C10H13N4O8P + GTP_C10H16N5O14P3 → 2 H+ + Phosphate_H3O4P + N6-(1,2-Dicarboxyethyl)-AMP_C14H18N5O11P + GDP_C10H15N5O11P2 | cytosol | 6.3.4.4 | FAEPRAA2165_03002 | -
guanine phosphoribosyltransferase | 5-Phospho-alpha-D-ribose 1-diphosphate_C5H13O14P3 + Guanine_C5H5N5O → Diphosphate_H4O7P2 + GMP_C10H14N5O8P | cytosol | 2.4.2.8 | FAEPRAA2165_01241 | -
guanine phosphoribosyltransferase | 5-Phospho-alpha-D-ribose 1-diphosphate_C5H13O14P3 + Guanine_C5H5N5O → Diphosphate_H4O7P2 + GMP_C10H14N5O8P | cytosol | 2.4.2.22 | FAEPRAA2165_03194 | -
adenine phosphoribosyltransferase | 5-Phospho-alpha-D-ribose 1-diphosphate_C5H13O14P3 + Adenine_C5H5N5 → Diphosphate_H4O7P2 + AMP_C10H14N5O7P | cytosol | 2.4.2.7 | FAEPRAA2165_01942 | -
adenine deaminase | H+ + H2O_H2O + Adenine_C5H5N5 → Ammonium_H3N + Hypoxanthine_C5H4N4O | cytosol | 3.5.4.2 | FAEPRAA2165_01454 | -
xanthine phosphoribosyltransferase | 5-Phospho-alpha-D-ribose 1-diphosphate_C5H13O14P3 + Xanthine_C5H4N4O2 → Diphosphate_H4O7P2 + Xanthosine 5-phosphate_C10H13N4O9P | cytosol | 2.4.2.22 | FAEPRAA2165_03194 | -
orotidine-5-phosphate decarboxylase | H+ + Orotidine 5-phosphate_C10H13N2O11P → CO2_CO2 + UMP_C9H13N2O9P | cytosol | 4.1.1.23 | FAEPRAA2165_00332 | -
phosphoribosylaminoimidazole synthase | ATP_C10H16N5O13P3 + 2-(Formamido)-N1-(5-phospho-D-ribosyl)acetamidine_C8H16N3O8P → ADP_C10H15N5O10P2 + 2 H+ + Phosphate_H3O4P + 5-amino-1-(5-phospho-D-ribosyl)imidazole_C8H14N3O7P | cytosol | 6.3.3.1 | FAEPRAA2165_01358 | -
phosphoribosylaminoimidazole carboxylase (mutase rxn) | 5-amino-1-(5-phospho-D-ribosyl)imidazole-4-carboxylate_C9H14N3O9P ⇌ 5-phosphoribosyl-5-carboxyaminoimidazole_C9H11N3O9P | cytosol | 5.4.99.18 | FAEPRAA2165_01355 | -
GTP diphosphokinase | ATP_C10H16N5O13P3 + GTP_C10H16N5O14P3 → H+ + AMP_C10H14N5O7P + Guanosine 3'-diphosphate 5'-triphosphate_C10H18N5O20P5 | cytosol | 2.7.6.5 | FAEPRAA2165_01960 | -
cytidine kinase (GTP) | GTP_C10H16N5O14P3 + Cytidine_C9H13N3O5 → H+ + CMP_C9H14N3O8P + GDP_C10H15N5O11P2 | cytosol | 2.7.1.48 | FAEPRAA2165_01964 and FAEPRAA2165_02508 | -
Nucleoside triphosphate pyrophosphorylase (itp) | H2O_H2O + UTP_C9H15N2O15P3 → H+ + Diphosphate_H4O7P2 + UMP_C9H13N2O9P | cytosol | 3.6.1.19 | FAEPRAA2165_01673 | -
CTP synthase (glutamine) | ATP_C10H16N5O13P3 + H2O_H2O + L-Glutamine_C5H10N2O3 + UTP_C9H15N2O15P3 → ADP_C10H15N5O10P2 + 2 H+ + Phosphate_H3O4P + L-Glutamate_C5H9NO4 + CTP_C9H16N3O14P3 | cytosol | 6.3.4.2 | FAEPRAA2165_01971 | -
ribonucleoside-triphosphate reductase (CTP) (flavodoxin) | CTP_C9H16N3O14P3 + flavodoxin (reduced)_XH2 → H2O_H2O + dCTP_C9H16N3O13P3 + flavodoxin (oxidized)_X | cytosol | 1.17.4.2 | FAEPRAA2165_02775 and FAEPRAA2165_02776 | -
Deoxycytidylate deaminase | dCTP_C9H16N3O13P3 → Ammonium_H3N + dUTP_C9H15N2O14P3 | cytosol | 3.5.4.12 | FAEPRAA2165_00364 | -
dUTP diphosphatase | H2O_H2O + dUTP_C9H15N2O14P3 → H+ + Diphosphate_H4O7P2 + dUMP_C9H13N2O8P | cytosol | 3.6.1.23 | FAEPRAA2165_01413 | -
flavodoxin reductase (NADPH) | H+ + NADPH_C21H30N7O17P3 + flavodoxin (oxidized)_X → NADP+_C21H28N7O17P3 + flavodoxin (reduced)_XH2 | cytosol | - | FAEPRAA2165_00731 | -
ribonucleoside-triphosphate reductase (ATP) (flavodoxin) | ATP_C10H16N5O13P3 + flavodoxin (reduced)_XH2 → H2O_H2O + flavodoxin (oxidized)_X + dATP_C10H16N5O12P3 | cytosol | 1.17.4.2 | FAEPRAA2165_02775 and FAEPRAA2165_02776 | -
Nucleoside triphosphate pyrophosphorylase (ditp) | H2O_H2O + dITP_C10H15N4O13P3 → H+ + Diphosphate_H4O7P2 + dIMP_C10H13N4O7P | cytosol | 3.6.1.19 | FAEPRAA2165_01673 | -
Nucleoside triphosphate pyrophosphorylase (xtp) | H2O_H2O + XTP_C10H15N4O15P3 → H+ + Diphosphate_H4O7P2 + Xanthosine 5-phosphate_C10H13N4O9P | cytosol | 3.6.1.19 | FAEPRAA2165_01673 | -
Nucleoside triphosphate pyrophosphorylase (gtp) | H2O_H2O + GTP_C10H16N5O14P3 → H+ + Diphosphate_H4O7P2 + GMP_C10H14N5O8P | cytosol | 3.6.1.19 | FAEPRAA2165_01673 | -
Nucleoside triphosphate pyrophosphorylase (itp) | H2O_H2O + ITP_C10H15N4O14P3 → H+ + Diphosphate_H4O7P2 + IMP_C10H13N4O8P | cytosol | 3.6.1.19 | FAEPRAA2165_01673 | -
Nucleoside triphosphate pyrophosphorylase (dgtp) | H2O_H2O + dGTP_C10H16N5O13P3 → H+ + Diphosphate_H4O7P2 + dGMP_C10H14N5O7P | cytosol | 3.6.1.19 | FAEPRAA2165_01673 | -
Nucleoside triphosphate tripolyhydrolase | H2O_H2O + dGTP_C10H16N5O13P3 → Deoxyguanosine_C10H13N5O4 + Inorganic triphosphate_O10P3 | cytosol | 3.1.5.1 | FAEPRAA2165_00797 | -
inorganic triphosphatase | H2O_H2O + Inorganic triphosphate_O10P3 → H+ + Phosphate_H3O4P + Diphosphate_H4O7P2 | cytosol | 3.6.1.25 | FAEPRAA2165_00295 | -
Nucleoside triphosphate tripolyhydrolase | H2O_H2O + GTP_C10H16N5O14P3 → Guanosine_C10H13N5O5 + Inorganic triphosphate_O10P3 | cytosol | 3.1.5.1 | FAEPRAA2165_00797 | -
deoxycytidine deaminase | H+ + H2O_H2O + Deoxycytidine_C9H13N3O4 → Ammonium_H3N + Deoxyuridine_C9H12N2O5 | cytosol | 3.5.4.5 | FAEPRAA2165_00953 | -
cytidine deaminase | H+ + H2O_H2O + Cytidine_C9H13N3O5 → Ammonium_H3N + Uridine_C9H12N2O6 | cytosol | 3.5.4.5 | FAEPRAA2165_00953 | -
ADPribose diphosphatase | H2O_H2O + ADPribose_C15H21N5O14P2 → 2 H+ + AMP_C10H14N5O7P + alpha-D-Ribose 5-phosphate_C5H11O8P | cytosol | 3.6.1.13 | FAEPRAA2165_00244 | -
ATP-dependent DNA helicase | ATP_C10H16N5O13P3 + H2O_H2O → ADP_C10H15N5O10P2 + H+ + Phosphate_H3O4P | cytosol | 3.6.4.12 | FAEPRAA2165_01244 and FAEPRAA2165_01818 and FAEPRAA2165_02704 and FAEPRAA2165_02792 and FAEPRAA2165_02793 and FAEPRAA2165_03363 | -
ribonucleoside-triphosphate reductase (GTP) (flavodoxin) | flavodoxin (reduced)_XH2 + GTP_C10H16N5O14P3 → H2O_H2O + flavodoxin (oxidized)_X + dGTP_C10H16N5O13P3 | cytosol | 1.17.4.2 | FAEPRAA2165_02775 and FAEPRAA2165_02776 | -

Genes: FAEPRAA2165_01357, FAEPRAA2165_01359, FAEPRAA2165_01361, FAEPRAA2165_02459, FAEPRAA2165_01634, FAEPRAA2165_00956, FAEPRAA2165_01942, FAEPRAA2165_01241, FAEPRAA2165_03194, FAEPRAA2165_00330, FAEPRAA2165_00329, FAEPRAA2165_00478, FAEPRAA2165_00332, FAEPRAA2165_00026, FAEPRAA2165_00350, FAEPRAA2165_02172, FAEPRAA2165_01673, FAEPRAA2165_01971, FAEPRAA2165_02775, FAEPRAA2165_02776, FAEPRAA2165_03362, FAEPRAA2165_01116, FAEPRAA2165_01362, FAEPRAA2165_01358, FAEPRAA2165_01355, FAEPRAA2165_00424, FAEPRAA2165_01365, FAEPRAA2165_00785, FAEPRAA2165_01545, FAEPRAA2165_01960, FAEPRAA2165_00797, FAEPRAA2165_01454, FAEPRAA2165_00364, FAEPRAA2165_02826, FAEPRAA2165_00967, FAEPRAA2165_03002, FAEPRAA2165_00953, FAEPRAA2165_02497, FAEPRAA2165_03361, FAEPRAA2165_02863, FAEPRAA2165_01964, FAEPRAA2165_02508, FAEPRAA2165_00334, FAEPRAA2165_00244, FAEPRAA2165_01413, FAEPRAA2165_00731, FAEPRAA2165_00295, FAEPRAA2165_01244, FAEPRAA2165_01818, FAEPRAA2165_02704, FAEPRAA2165_02792, FAEPRAA2165_02793, FAEPRAA2165_03363, FAEPRAA2165_00946